Curated chemical-gene interactions, Comparative Toxicogenomics Database (part 2 of 8)
Organism: Mus musculus

- SLC40A1 protein inhibits the reaction [ferrous sulfate results in increased abundance of the compound] (PMID 19913091)
- [SLC7A11 results in increased abundance of Glutathione] which results in decreased abundance of the compound (PMID 19015640)
- [[Sulfasalazine results in decreased activity of SLC7A11 protein] which results in decreased abundance of Glutathione] which results in increased abundance of the compound (PMID 19015640)
- SOD1 protein inhibits the reaction [Benzo(a)pyrene results in increased abundance of the compound] (PMID 19666105)
- [Acetylcysteine results in increased expression of SOD2 protein] which results in decreased abundance of the compound (PMID 17010595)
- SOD2 inhibits the reaction [JP8 aviation fuel results in increased abundance of the compound] (PMID 19095747)
- [Cadmium Chloride results in increased abundance of the compound] which results in increased activity of SRC protein (PMID 23376140)
- [Acetylcysteine affects the abundance of the compound] inhibits the reaction [Cadmium Chloride results in increased expression of SRXN1 mRNA] (PMID 22003191)
- [Acetylcysteine affects the abundance of the compound] inhibits the reaction [Copper Sulfate results in increased expression of SRXN1 mRNA] (PMID 22003191)
- [Acetylcysteine affects the abundance of the compound] inhibits the reaction [diethyl maleate results in increased expression of SRXN1 mRNA] (PMID 22003191)
- [Acetylcysteine affects the abundance of the compound] inhibits the reaction [Methyl Methanesulfonate results in increased expression of SRXN1 mRNA] (PMID 22003191)
- [Acetylcysteine affects the abundance of the compound] inhibits the reaction [sodium arsenite results in increased expression of SRXN1 mRNA] (PMID 22003191)
- TGFB1 protein results in increased abundance of the compound (PMID 32659284)
- TLR4 protein affects the abundance of the compound (PMID 24447977)
- [TLR4 protein affects the abundance of the compound] affects the reaction [Fungal Polysaccharides results in increased secretion of TNF protein] (PMID 24447977)
- TLR4 protein affects the reaction [Fungal Polysaccharides results in increased chemical synthesis of the compound] (PMID 24447977)
- TLR4 protein promotes the reaction [lipopolysaccharide, E. coli O26-B6 results in increased abundance of the compound] (PMID 19735705)
- [Acetylcysteine results in decreased abundance of the compound] inhibits the reaction [Lipopolysaccharides promotes the reaction [Polystyrenes results in increased expression of TNF mRNA]] (PMID 35833596)
- [Acetylcysteine results in decreased abundance of the compound] inhibits the reaction [Lipopolysaccharides promotes the reaction [Polystyrenes results in increased expression of TNF protein]] (PMID 35833596)
- [Acetylcysteine results in decreased abundance of the compound] inhibits the reaction [Polystyrenes promotes the reaction [Lipopolysaccharides results in increased expression of TNF mRNA]] (PMID 35833596)
- [Acetylcysteine results in decreased abundance of the compound] inhibits the reaction [Polystyrenes promotes the reaction [Lipopolysaccharides results in increased expression of TNF protein]] (PMID 35833596)
- the compound affects the reaction [Fungal Polysaccharides results in increased secretion of TNF protein] (PMID 24447977)
- TNF protein inhibits the reaction [ferric chloride results in increased chemical synthesis of the compound] (PMID 19900513)
- TNF protein results in decreased chemical synthesis of the compound (PMID 19900513)
- TNF protein results in increased abundance of the compound (PMID 16434028)
- [XDH protein results in increased chemical synthesis of the compound] which results in increased expression of TNF mRNA (PMID 7695923)
- Acetylcysteine inhibits the reaction [[Excitatory Amino Acid Agents results in increased abundance of the compound] which results in increased activity of TRP53 protein] (PMID 20955365)
- Acetylcysteine inhibits the reaction [[Excitatory Amino Acid Agents results in increased abundance of the compound] which results in increased expression of TRP53 mRNA] (PMID 20955365)
- Acetylcysteine inhibits the reaction [[Excitatory Amino Acid Agents results in increased abundance of the compound] which results in increased expression of TRP53 protein] (PMID 20955365)
- Cyclosporine inhibits the reaction [the compound affects the localization of TRP53 protein] (PMID 26884717)
- [pifithrin results in decreased activity of TRP53 protein] inhibits the reaction [zearalenol affects the abundance of the compound] (PMID 23376438)
- TRPV1 gene mutant form inhibits the reaction [Capsaicin results in increased abundance of the compound] (PMID 19531269)
- TRPV1 gene mutant form inhibits the reaction [resiniferatoxin results in increased abundance of the compound] (PMID 19531269)
- TRPV1 mutant form inhibits the reaction [Capsaicin results in increased abundance of the compound] (PMID 20712533)
- Glucosamine promotes the reaction [TXNIP results in increased abundance of the compound] (PMID 17178593)
- Glucose promotes the reaction [TXNIP results in increased abundance of the compound] (PMID 17178593)
- TXNIP results in increased abundance of the compound (PMID 17178593)
- UCP2 protein promotes the reaction [Carbon Monoxide results in increased abundance of the compound] (PMID 22046279)
- UCP3 protein inhibits the reaction [Oxygen deficiency results in increased abundance of the compound] (PMID 18579531)
- VNN1 affects the abundance of the compound (PMID 15282320)
- XDH protein results in increased chemical synthesis of the compound (PMID 7695923)
- XRCC1 gene mutant form results in increased abundance of the compound (PMID 30998386)

Effects on cell and tissue processes:
- [bisphenol A results in increased abundance of the compound] which results in increased apoptotic process, in Liver, Epithelial Cells, Cell Line (PMID 20807545)
- the compound affects apoptotic process, in Embryo, Mammalian (PMID 16193507)
- [[tert-Butylhydroperoxide results in increased abundance of the compound] which affects the degradation of Adenosine Triphosphate] which results in increased cell death, in Thymus Gland, Tumor Cells, Cultured (PMID 8031150)
- Acetylcysteine inhibits the reaction [[Silver Compounds results in decreased cell redox homeostasis] which results in increased abundance of the compound], in Blastocyst (PMID 29964317)
- [Silver Compounds results in decreased cell redox homeostasis] which results in increased abundance of the compound, in Blastocyst (PMID 29964317)
- [N-acetyltryptophan results in decreased cellular response to gamma radiation] which results in decreased abundance of the compound, in Macrophages, Cell Line, Tumor, Intracellular Space (PMID 37702290)
- [Dietary Fats results in increased cellular response to oxidative stress] which results in increased abundance of the compound, in Liver (PMID 35755273)
- nuciferine inhibits the reaction [[Dietary Fats results in increased cellular response to oxidative stress] which results in increased abundance of the compound], in Liver (PMID 35755273)
- [Acetylcysteine results in decreased abundance of the compound] which results in decreased cellular response to toxic substance, in RAW 264.7 Cells (PMID 35833596)
- [[Acetylcysteine results in decreased abundance of the compound] which results in decreased cellular response to toxic substance] which results in decreased susceptibility to Polystyrenes, in RAW 264.7 Cells (PMID 35833596)
- [1-(6-(3,5-dichloro-4-hydroxyphenyl)-4-((4-((dimethylamino)methyl)cyclohexyl)amino)-1,5-naphthyridin-3-yl)ethanone results in increased detection of oxidative stress] which results in increased abundance of the compound, in Oocytes (PMID 35760214)
- [1-Methyl-4-phenyl-1,2,3,6-tetrahydropyridine results in increased detection of oxidative stress] which results in increased abundance of the compound, in Substantia Nigra (PMID 38629493)
- [[1-Methyl-4-phenylpyridinium co-treated with SNCA protein] results in increased detection of oxidative stress] which results in increased abundance of the compound, in Microglia, Cell Line, Transformed, Intracellular Space (PMID 38016618)
- [1-Methyl-4-phenylpyridinium results in increased detection of oxidative stress] which results in increased abundance of the compound, in Mesencephalon, Dopaminergic Neurons, Cell Line (PMID 34967706)
- 2-(1,3-benzodioxol-5-yl)-N-(5-methyl-4-(1-(2-methylbenzoyl)-2,3-dihydroindol-5-yl)-1,3-thiazol-2-yl)acetamide inhibits the reaction [Isoflurane inhibits the reaction [[[Glucose deficiency co-treated with Oxygen deficiency] results in increased detection of oxidative stress] which results in increased abundance of the compound]], in Cerebral Cortex, Neurons, Cells, Cultured (PMID 33508982)
- 2-(1,3-benzodioxol-5-yl)-N-(5-methyl-4-(1-(2-methylbenzoyl)-2,3-dihydroindol-5-yl)-1,3-thiazol-2-yl)acetamide promotes the reaction [[[Glucose deficiency co-treated with Oxygen deficiency] results in increased detection of oxidative stress] which results in increased abundance of the compound], in Cerebral Cortex, Neurons, Cells, Cultured (PMID 33508982)
- [3-nitropropionic acid results in increased detection of oxidative stress] which results in increased abundance of the compound, in Embryo, Mammalian (PMID 39832703)
- [3-Pyridinecarboxylic acid, 1,4-dihydro-2,6-dimethyl-5-nitro-4-(2-(trifluoromethyl)phenyl)-, Methyl ester results in increased detection of oxidative stress] which results in increased abundance of the compound, in Hippocampus, Mitochondria (PMID 37308051)
- 6-chloro-2,3,4,9-tetrahydro-1H-carbazole-1-carboxamide inhibits the reaction [Niacin inhibits the reaction [[ferric ammonium citrate results in increased detection of oxidative stress] which results in increased abundance of the compound]], in Skull, Osteoblasts, Cell Line, Intracellular Space (PMID 38081572)
- 6-formyl-5-isopropyl-3-hydroxymethyl-7-methyl-1H-indene inhibits the reaction [[Methamphetamine results in increased detection of oxidative stress] which results in increased abundance of the compound], in Retina, Photoreceptor Cells, Cell Line, Tumor (PMID 31928234)
- 6-hydroxy-2,5,7,8-tetramethylchroman-2-carboxylic acid inhibits the reaction [[Particulate Matter results in increased detection of oxidative stress] which results in increased abundance of the compound], in Macrophages, Cell Line, Transformed (PMID 37919797)
- [Acetaminophen results in increased detection of oxidative stress] which results in increased abundance of the compound, in Brain (PMID 37491939)
- Acetylcysteine inhibits the reaction [[[Iron-Dextran Complex results in increased abundance of Iron] which results in increased detection of oxidative stress] which results in increased abundance of the compound], in Femur (PMID 38971422)
- Acetylcysteine inhibits the reaction [[[Iron-Dextran Complex results in increased abundance of Iron] which results in increased detection of oxidative stress] which results in increased abundance of the compound], in Osteocytes, Cell Line (PMID 38971422)
- [Acrylamide results in increased detection of oxidative stress] which results in increased abundance of the compound, in Embryo, Mammalian (PMID 36997053)
- [Aflatoxin B1 results in increased detection of oxidative stress] which results in increased abundance of the compound, in Kidney (PMID 35304092)
- albicanol inhibits the reaction [[Galactose results in increased detection of oxidative stress] which results in increased abundance of the compound], in Serum (PMID 33761044)
- [Alpha-Amanitin results in increased detection of oxidative stress] which results in increased abundance of the compound, in Liver, Cell Line, Tumor, Intracellular Space (PMID 35175747)
- [amyloid beta-protein (1-42) affects detection of oxidative stress] which results in increased abundance of the compound, in Microglia, Cell Line (PMID 35714925)
- [amyloid beta-protein (1-42) affects detection of oxidative stress] which results in increased abundance of the compound, in Microglia, Cells, Cultured (PMID 35714925)
- baicalin inhibits the reaction [[[1-Methyl-4-phenylpyridinium co-treated with SNCA protein] results in increased detection of oxidative stress] which results in increased abundance of the compound], in Microglia, Cell Line, Transformed, Intracellular Space (PMID 38016618)
- [bisphenol A results in increased detection of oxidative stress] which results in increased abundance of the compound, in Kidney (PMID 34314248)
- [bisphenol S results in increased detection of oxidative stress] which results in increased abundance of the compound, in Embryo, Mammalian (PMID 37286763)
- [[Cadmium Chloride results in increased abundance of Cadmium] which results in increased detection of oxidative stress] which results in increased abundance of the compound, in Testis (PMID 35870590)
- [Captan results in increased detection of oxidative stress] which results in increased abundance of the compound, in Oocytes (PMID 34303901)
- [Cisplatin results in increased detection of oxidative stress] which results in increased abundance of the compound, in Organ of Corti, Cell Line, Transformed (PMID 39608515)
- Curcumin inhibits the reaction [[Dibutyl Phthalate results in increased detection of oxidative stress] which results in increased abundance of the compound], in Kidney (PMID 33729022)
- Deferoxamine inhibits the reaction [[[Iron-Dextran Complex results in increased abundance of Iron] which results in increased detection of oxidative stress] which results in increased abundance of the compound], in Femur (PMID 38971422)
- Deferoxamine inhibits the reaction [[[Iron-Dextran Complex results in increased abundance of Iron] which results in increased detection of oxidative stress] which results in increased abundance of the compound], in Osteocytes, Cell Line (PMID 38971422)
- [Dibutyl Phthalate results in increased detection of oxidative stress] which results in increased abundance of the compound, in Ovary (PMID 37277016)
- [Dibutyl Phthalate results in increased detection of oxidative stress] which results in increased abundance of the compound, in Kidney (PMID 33729022)
- [Dietary Fats results in increased detection of oxidative stress] which results in increased abundance of the compound, in Liver (PMID 32759940)
- [Diethylhexyl Phthalate affects detection of oxidative stress] which results in decreased abundance of the compound, in Ovary (PMID 26845775)
- [Diethylhexyl Phthalate results in increased detection of oxidative stress] which results in increased abundance of the compound, in Spleen (PMID 35917956)
- [Diethylhexyl Phthalate results in increased detection of oxidative stress] which results in increased abundance of the compound, in Kidney Glomerulus, Podocytes, Cell Line, Transformed (PMID 39515621)
- diisononyl phthalate promotes the reaction [[Fluorescein-5-isothiocyanate results in increased detection of oxidative stress] which results in increased abundance of the compound], in Ear (PMID 27863430)
- diisononyl phthalate promotes the reaction [[Fluorescein-5-isothiocyanate results in increased detection of oxidative stress] which results in increased abundance of the compound], in Spleen (PMID 27863430)
- diphenyleneiodonium inhibits the reaction [Glucose promotes the reaction [[Particulate Matter results in increased detection of oxidative stress] which results in increased abundance of the compound]], in Macrophages, Cell Line, Transformed (PMID 37919797)
- diphenyleneiodonium inhibits the reaction [[Particulate Matter results in increased detection of oxidative stress] which results in increased abundance of the compound], in Macrophages, Cell Line, Transformed (PMID 37919797)
- [Diquat results in increased detection of oxidative stress] which results in increased abundance of the compound, in Jejunum (PMID 35268077)
- [Diquat results in increased detection of oxidative stress] which results in increased abundance of the compound, in Serum (PMID 35268077)
- [Doxorubicin results in increased detection of oxidative stress] which results in increased abundance of the compound, in Myocardium (PMID 39089415)
- Ellagic Acid inhibits the reaction [[Diquat results in increased detection of oxidative stress] which results in increased abundance of the compound], in Jejunum (PMID 35268077)
- epigallocatechin gallate inhibits the reaction [[mono-(2-ethylhexyl)phthalate results in increased detection of oxidative stress] which results in increased abundance of the compound], in Spermatogonia, Cell Line, Transformed (PMID 37286014)
- epigallocatechin gallate inhibits the reaction [[mono-(2-ethylhexyl)phthalate results in increased detection of oxidative stress] which results in increased abundance of the compound], in Spermatocytes, Cell Line (PMID 37286014)
- Estradiol inhibits the reaction [[Manganese results in increased detection of oxidative stress] which results in increased abundance of the compound], in Microglia, Cell Line, Transformed (PMID 38857675)
- [Ethanol results in increased detection of oxidative stress] which results in increased abundance of the compound, in Liver (PMID 39862944)
- [Ethanol results in increased detection of oxidative stress] which results in increased abundance of the compound, in Hepatocytes, Cell Line, Transformed (PMID 39862944)
- [ferric ammonium citrate results in increased detection of oxidative stress] which results in increased abundance of the compound, in Skull, Osteoblasts, Cell Line, Intracellular Space (PMID 38081572)
- [fluorene-9-bisphenol results in increased detection of oxidative stress] which results in increased abundance of the compound, in Embryo, Mammalian (PMID 39986567)
- [Fluorescein-5-isothiocyanate results in increased detection of oxidative stress] which results in increased abundance of the compound, in Ear (PMID 27863430)
- [Fluorescein-5-isothiocyanate results in increased detection of oxidative stress] which results in increased abundance of the compound, in Spleen (PMID 27863430)
- Folic Acid inhibits the reaction [[sodium arsenite results in increased detection of oxidative stress] which results in increased abundance of the compound], in Cerebellum (PMID 39720976)
- [Galactose results in increased detection of oxidative stress] which results in increased abundance of the compound, in Serum (PMID 33761044)
- gamma-glutamylcysteine inhibits the reaction [[amyloid beta-protein (1-42) affects detection of oxidative stress] which results in increased abundance of the compound], in Microglia, Cell Line (PMID 35714925)
- gamma-glutamylcysteine inhibits the reaction [[amyloid beta-protein (1-42) affects detection of oxidative stress] which results in increased abundance of the compound], in Microglia, Cells, Cultured (PMID 35714925)
- ganoderic acid A inhibits the reaction [[Lipopolysaccharides results in increased detection of oxidative stress] which results in increased abundance of the compound], in Skull, Osteoblasts, Cell Line, Transformed (PMID 39111524)
- gastrodin inhibits the reaction [[Glucose results in increased detection of oxidative stress] which results in increased abundance of the compound], in Myocytes, Cardiac, Cell Line (PMID 33764184)
- ginsenoside Re inhibits the reaction [[3-Pyridinecarboxylic acid, 1,4-dihydro-2,6-dimethyl-5-nitro-4-(2-(trifluoromethyl)phenyl)-, Methyl ester results in increased detection of oxidative stress] which results in increased abundance of the compound], in Hippocampus, Mitochondria (PMID 37308051)
- [[Glucose deficiency co-treated with Oxygen deficiency] results in increased detection of oxidative stress] which results in increased abundance of the compound, in Cerebral Cortex, Neurons, Cells, Cultured (PMID 33508982)
- Glucose promotes the reaction [[Particulate Matter results in increased detection of oxidative stress] which results in increased abundance of the compound], in Macrophages, Cell Line, Transformed (PMID 37919797)
- [Glucose results in increased detection of oxidative stress] which results in increased abundance of the compound, in Myocytes, Cardiac, Cell Line (PMID 33764184)
- GSK2578215A inhibits the reaction [[Manganese results in increased detection of oxidative stress] which results in increased abundance of the compound], in Microglia, Cell Line, Transformed (PMID 38857675)
- [gymnodimine A results in increased detection of oxidative stress] which results in increased abundance of the compound, in Breast, Cell Line, Tumor, Intracellular Space (PMID 37739050)
- [Hexachlorobenzene results in increased detection of oxidative stress] which results in increased abundance of the compound, in Testis (PMID 34374107)
- Hydrogen Peroxide inhibits the reaction [epigallocatechin gallate inhibits the reaction [[mono-(2-ethylhexyl)phthalate results in increased detection of oxidative stress] which results in increased abundance of the compound]], in Spermatocytes, Cell Line (PMID 37286014)
- Hydrogen Peroxide inhibits the reaction [epigallocatechin gallate inhibits the reaction [[mono-(2-ethylhexyl)phthalate results in increased detection of oxidative stress] which results in increased abundance of the compound]], in Spermatogonia, Cell Line, Transformed (PMID 37286014)
- [Hydrogen Peroxide results in increased detection of oxidative stress] which results in increased abundance of the compound, in Spermatogonia, Cell Line, Transformed (PMID 37286014)
- [Hydrogen Peroxide results in increased detection of oxidative stress] which results in increased abundance of the compound, in Spermatocytes, Cell Line (PMID 37286014)
- [[Iron-Dextran Complex results in increased abundance of Iron] which results in increased detection of oxidative stress] which results in increased abundance of the compound, in Femur (PMID 38971422)
- [[Iron-Dextran Complex results in increased abundance of Iron] which results in increased detection of oxidative stress] which results in increased abundance of the compound, in Osteocytes, Cell Line (PMID 38971422)
- Isoflurane inhibits the reaction [2-(1,3-benzodioxol-5-yl)-N-(5-methyl-4-(1-(2-methylbenzoyl)-2,3-dihydroindol-5-yl)-1,3-thiazol-2-yl)acetamide promotes the reaction [[[Glucose deficiency co-treated with Oxygen deficiency] results in increased detection of oxidative stress] which results in increased abundance of the compound]], in Cerebral Cortex, Neurons, Cells, Cultured (PMID 33508982)
- Isoflurane inhibits the reaction [[[Glucose deficiency co-treated with Oxygen deficiency] results in increased detection of oxidative stress] which results in increased abundance of the compound], in Cerebral Cortex, Neurons, Cells, Cultured (PMID 33508982)
- Ketamine inhibits the reaction [[Acetaminophen results in increased detection of oxidative stress] which results in increased abundance of the compound], in Brain (PMID 37491939)
- [[lead acetate results in increased abundance of Lead] which results in increased detection of oxidative stress] which results in increased abundance of the compound, in Testis (PMID 36484981)
- [[lead acetate results in increased abundance of Lead] which results in increased detection of oxidative stress] which results in increased abundance of the compound, in Spermatozoa (PMID 36484981)
- [lipopolysaccharide, E coli O55-B5 results in increased detection of oxidative stress] which results in increased abundance of the compound, in Lung (PMID 38454815)
- [Lipopolysaccharides results in increased detection of oxidative stress] which results in increased abundance of the compound, in Skull, Osteoblasts, Cell Line, Transformed (PMID 39111524)
- [[Lithium Chloride co-treated with Cisplatin] results in increased detection of oxidative stress] which results in increased abundance of the compound, in Organ of Corti, Cell Line, Transformed (PMID 39608515)
- [Lithium Chloride results in increased detection of oxidative stress] which results in increased abundance of the compound, in Organ of Corti, Cell Line, Transformed (PMID 39608515)
- Lycopene inhibits the reaction [[Diethylhexyl Phthalate results in increased detection of oxidative stress] which results in increased abundance of the compound], in Spleen (PMID 35917956)
- [Manganese results in increased detection of oxidative stress] which results in increased abundance of the compound, in Microglia, Cell Line, Transformed (PMID 38857675)
- Melatonin inhibits the reaction [[Dibutyl Phthalate results in increased detection of oxidative stress] which results in increased abundance of the compound], in Ovary (PMID 37277016)
- [Methamphetamine results in increased detection of oxidative stress] which results in increased abundance of the compound, in Retina, Photoreceptor Cells, Cell Line, Tumor (PMID 31928234)
- [Methylphenidate results in increased detection of oxidative stress] which results in increased abundance of the compound, in Retina, Cell Line, Tumor (PMID 32748667)
- MIAT affects the reaction [[1-Methyl-4-phenylpyridinium results in increased detection of oxidative stress] which results in increased abundance of the compound], in Mesencephalon, Dopaminergic Neurons, Cell Line (PMID 34967706)
- MIAT affects the reaction [[pirarubicin results in increased detection of oxidative stress] which results in increased abundance of the compound], in Myocytes, Cardiac, Cell Line, Transformed, Intracellular Space (PMID 37471631)
- MIAT promotes the reaction [[pirarubicin results in increased detection of oxidative stress] which results in increased abundance of the compound], in Myocytes, Cardiac, Cell Line, Transformed, Intracellular Space (PMID 37471631)
- MIR129-1 affects the reaction [MIAT affects the reaction [[pirarubicin affects detection of oxidative stress] which results in increased abundance of the compound]], in Myocytes, Cardiac, Cell Line, Transformed, Intracellular Space (PMID 37471631)
- MIR129-1 affects the reaction [[pirarubicin results in increased detection of oxidative stress] which results in increased abundance of the compound], in Myocytes, Cardiac, Cell Line, Transformed, Intracellular Space (PMID 37471631)
- [mono-(2-ethylhexyl)phthalate results in increased detection of oxidative stress] which results in increased abundance of the compound, in Spermatogonia, Cell Line, Transformed (PMID 37286014)
- [mono-(2-ethylhexyl)phthalate results in increased detection of oxidative stress] which results in increased abundance of the compound, in Spermatocytes, Cell Line (PMID 37286014)
- neohesperidin inhibits the reaction [[Dietary Fats results in increased detection of oxidative stress] which results in increased abundance of the compound], in Liver (PMID 32759940)
- NFE2L2 protein affects the reaction [baicalin inhibits the reaction [[[1-Methyl-4-phenylpyridinium co-treated with SNCA protein] results in increased detection of oxidative stress] which results in increased abundance of the compound]], in Microglia, Cell Line, Transformed, Intracellular Space (PMID 38016618)
- NFE2L2 protein affects the reaction [gastrodin inhibits the reaction [[Glucose results in increased detection of oxidative stress] which results in increased abundance of the compound]], in Myocytes, Cardiac, Cell Line (PMID 33764184)
- Niacin inhibits the reaction [[ferric ammonium citrate results in increased detection of oxidative stress] which results in increased abundance of the compound], in Skull, Osteoblasts, Cell Line, Intracellular Space (PMID 38081572)
- [[nickel chloride results in increased abundance of Nickel] which results in increased detection of oxidative stress] which results in increased abundance of the compound, in Neurons, Cell Line, Tumor (PMID 35568058)

Compound: Reactive Oxygen Species (MeSH D017382)
